Pathway: FMN biosynthesis
Organism: Aspergillus oryzae (strain ATCC 42149 / RIB 40) (Yellow koji mold)

Class: Cofactor biosynthesis

Sub-pathway: FMN from riboflavin (ATP route)
Step 1 of 1: Riboflavin kinase, gene fmn1, UniProt Q2UMM4, EC 2.7.1.26
  riboflavin + ATP = FMN + ADP + H(+) [RHEA:14357]
  Cofactors: Zn(2+), Mg(2+)
